Pathway figure: STAT3 signaling pathway
Paper: Clinical Manifestations, Etiology, and Pathogenesis of the Hyper IgE Syndromes. Alexandra F. Freeman, et al. Pediatr Res. ;65(5 Pt 2):32R-37R. PMC2919366, F4
Text mining of the figure suggests these Homo sapiens genes: STAT3, SOCS3, IFNG

Caption: STAT3 signaling pathway. Multiple cytokines, including Il-6, IL-10, IL-21, IL-22, and IL-23 activate STAT3 phosphorylation. Dimerized STAT3 enters the nucleus to affect transcription of various genes. STAT3 can also dimerize with other STATs. Normal STAT3 signaling leads to the upregulation and down regulation of the cytokines shown in the right lower corner. IL-10 and SOCS (suppressors of cytokine signaling) can downregulate STAT3 activity.
